Organism: Chlamydiales
Source: RegPrecise 3
Regulator type: Transcription factor
Regulation mode: repressor
Genomes: Chlamydophila pneumoniae AR39 (2 genes); Chlamydophila abortus S26/3 (2 genes); Chlamydophila caviae GPIC (2 genes); Chlamydophila felis Fe/C-56 (2 genes)
Most common sites: ATTGCATAAATATGATTT, TATAAATAAATATGCATA, ATTGCATGATTATGCTTT, TGTAAATAAATATGCGTT, ACTGCATGATTATGCTTT, AGTAAATAAATATGCATG

Regulated gene orthologs, most conserved first:
- glnP (amino acid ABC transporter, permease protein): 4 of 4 genomes (CP0575, CAB530, CCA00544, CF0464)
- glnQ (amino acid ABC transporter, ATP-binding protein): 4 of 4 genomes (CP0576, CAB531, CCA00545, CF0463)

Regulog: ArgR - Chlamydiales
Biological process: Arginine biosynthesis
Effector: Arginine
Regulator family: ArgR
